Kinetic measurements of one enzymatic reaction
Lactobacillus casei: carboxylesterase (EC 3.1.1.1), Q8KT44. Source: Intracellular esterase from Lactobacillus casei LILA: nucleotide sequencing, purification, and characterization (PMID 12741535).
  - forward direction; recombinant; pH 5.5, 25 °C; Km(Ethyl propionate) 0.01 M, Vmax/Km(Ethyl propionate) 0.025 l g^-1 s^-1, concentration(unknown compound) 0.00017 to 0.0022 mg/ml, Vmax 0.00025 mol s^-1 g^-1, concentration(Ethyl propionate) 0.001 to 0.3 M
Lactobacillus helveticus: arylesterase (EC 3.1.1.2), estA (Q9LAH7). Source: Nucleotide sequencing, purification, and biochemical properties of an arylesterase from Lactobacillus casei LILA (PMID 12939078).
  - forward direction; recombinant; pH 7.5, 30 °C; Vmax/Km(Ethyl propionate) 0.002833 l g^-1 s^-1, Vmax 0.0002667 mol s^-1 g^-1, concentration(Ethyl propionate) 0.001 to 0.3 M, concentration(unknown compound) 6.4e-05 to 0.003 mg/ml, Km(Ethyl propionate) 0.095 M
Pseudomonas fluorescens: arylesterase (EC 3.1.1.2), estF (P22862). Source: Molecular basis of perhydrolase activity in serine hydrolases (PMID 15803517).
  - forward direction

Reaction: H2O + Ethyl propionate <-> Ethanol + Propanoate (SABIO-RK)
MetaNetX Reaction: MNXR129827